Taurine and hypotaurine metabolism in Candidatus Midichloria mitochondrii
Subsystem of Lesiczka2024 - Genome-scale Metabolic Model Midichloria mitochondrii (BioModels MODEL2404170001), a genome-scale metabolic model of Candidatus Midichloria mitochondrii. It holds 1 reaction and 1 gene.
The model assigns no subsystems; reactions are grouped by the KEGG pathway of their KEGG reaction, so a group may be only a fragment of its pathway.

1. Glutamate dehydrogenase  NAD, EC 1.4.1.2, 1.4.1.3, 1.4.1.4
   L-Glutamate + H2O + NAD+ <-> 2-Oxoglutarate + H+ + NADH + Ammonium  (cytosol)
   Genes: Ir9_Mm_00577
   Rhea 15133, 15134; KEGG R00243; MetaNetX MNXR100085